Ortholog: subtilisin
KEGG ortholog K01342
Symbol: aprE
EC: 3.4.21.62

Functional classification:
- KEGG Orthology (KO) > Brite Hierarchies > Protein families: metabolism > Peptidases and inhibitors
- KEGG Orthology (KO) > Brite Hierarchies > Protein families: genetic information processing > Chaperones and folding catalysts
- Enzymes > 3. Hydrolases > 3.4  Acting on peptide bonds (peptidases) > 3.4.21  Serine endopeptidases > 3.4.21.62  subtilisin
- Peptidases and inhibitors > Serine peptidases > Family S8: subtilisin family
- Chaperones and folding catalysts > Intramolecular chaperones > Subtilisin family

Genes in model organisms:
- Bacillus subtilis subsp. subtilis 168: aprE

Cross-references:
- COG: COG1404

References:
- Ikemura H et al. Requirement of pro-sequence for the production of active subtilisin E in Escherichia coli. J Biol Chem 262:7859-64 (1987) PMID:3108260
- Corvey C et al. Activation of subtilin precursors by Bacillus subtilis extracellular serine proteases subtilisin (AprE), WprA, and Vpr. Biochem Biophys Res Commun 304:48-54 (2003) doi:10.1016/S0006-291X(03)00529-1
